Caption: Flux through the hexosamine biosynthetic pathway (HBP; A), regulation of O-linked β-N-acetylglucosamine (O-GlcNAc) cycling enzymes O-GlcNAc transferase (OGT)/O-GLcNAcase (OGA) in mediating insulin resistance (B), and Ca2+ cycling (C). Increased protein GlcNAcylation by 1) excess HBP flux due to elevated glucose, overexpression of glutamine:fructose-6-phosphate amidotransferase (GFAT), or glucosamine and 2) overexpression of OGT or inhibition of OGA {by O-(2-acetamido-2-deoxy-d-glucopyranosylidene)-amino-N-phenylcarbamate (PUGNAc) or 1,2-dideoxy-2′-methyl-d-glucopyranoso[2,1-d]-2′-thiazoline (GT)} contributes to the establishment of insulin resistance. Overexpression of OGT in cardiomyocytes impairs Ca2+ cycling, whereas OGA overexpression promotes proper Ca2+ cycling. Glucosamine-6-P, glucosamine 6-phosphate; Fru-6-P, fructose 6-phosphate; Gln, glucosamine; DON, doxynorleucine; UDP-GlcNAc, uridine 5′-diphospho-N-acetylglucosamine. Red arrows represent increases in respective metabolites. Blue arrows represent unknown mechanisms.
Paper: Cross-talk between GlcNAcylation and phosphorylation: roles in insulin resistance and glucose toxicity. Ronald J. Copeland, et al. Am J Physiol Endocrinol Metab. 2008 Jul;295(1):E17-E28. PMC3751035, F1
Pathway figure: Flux through the hexosamine biosynthetic pathway (HBP; A), regulation of O-linked Beta-N-acetylglucosamine (O-GlcNAc) cycling enzymes O-GlcNAc transferase (OGT)/O-GLcNAcase (OGA) in mediating insulin resistance (B), and Ca2+ cycling (C)
